TCA cycle in Acinetobacter baumannii ATCC 19606 = CIP 70.34 = JCM 6841
Subsystem of Curated model of A. baumannii ATCC 19606 (BioModels MODEL2406250008), a genome-scale metabolic model of Acinetobacter baumannii ATCC 19606 = CIP 70.34 = JCM 6841. It holds 5 reactions and 6 genes.

reaction | equation | compartment | EC | gene rule | PMID
2-oxoglutarate dehydrogenase E1 component | 2-Oxoglutarate + Enzyme N6-(lipoyl)lysine → S-Succinyldihydrolipoamide + CO2 | cytoplasm | 1.2.4.2 | PROKKA_01885 | -
2-oxoglutarate dehydrogenase E2 component | S-Succinyldihydrolipoamide + CoA → Enzyme N6-(dihydrolipoyl)lysine + Succinyl-CoA | cytoplasm | 2.3.1.61 | PROKKA_01886 | -
Succinate:FAD oxidoreductase | Succinate + FAD → Fumarate + FADH2 | cytoplasm | 1.3.99.1 | PROKKA_01883 and PROKKA_01881 and PROKKA_01882 and PROKKA_01884 | -
fumarate reductase | Fumarate + Menaquinol → Succinate + Menaquinone | cytoplasm | 1.3.99.1 | PROKKA_01883 and PROKKA_01881 and PROKKA_01882 and PROKKA_01884 | -
fumarate reductase | Fumarate + Demethylmenaquinol → Succinate + 2-Demethylmenaquinone | cytoplasm | 1.3.99.1 | PROKKA_01883 and PROKKA_01881 and PROKKA_01882 and PROKKA_01884 | -

Genes: PROKKA_01883, PROKKA_01881, PROKKA_01882, PROKKA_01884, PROKKA_01885, PROKKA_01886